Pathway: CTP biosynthesis via de novo pathway
Organism: Methylobacterium radiotolerans (strain ATCC 27329 / DSM 1819 / JCM 2831 / NBRC 15690 / NCIMB 10815 / 0-1)

Class: Pyrimidine metabolism

Sub-pathway: CTP from UDP
Step 2 of 2: CTP synthase, gene pyrG (Mrad2831_3107), UniProt B1M5Q9, EC 6.3.4.2
  UTP + L-glutamine + ATP + H2O = CTP + L-glutamate + ADP + phosphate + 2 H(+) [RHEA:26426]
  L-glutamine + H2O = L-glutamate + NH4(+) [RHEA:15889]
  UTP + NH4(+) + ATP = CTP + ADP + phosphate + 2 H(+) [RHEA:16597]
  Regulation: Allosterically activated by GTP, when glutamine is the substrate; GTP has no effect on the reaction when ammonia is the substrate. The allosteric effector GTP functions by stabilizing the protein conformation that binds the tetrahedral intermediate(s) formed during glutamine hydrolysis. Inhibited by the product CTP, via allosteric rather than competitive inhibition.
  Function: Catalyzes the ATP-dependent amination of UTP to CTP with either L-glutamine or ammonia as the source of nitrogen. Regulates intracellular CTP levels through interactions with the four ribonucleotide triphosphates.
  Evidence for the pathway: by sequence model
